Organism: Homo sapiens
Assembly: Heterotetramer

Components:
IGHG1 (Immunoglobulin heavy constant gamma 1, UniProt P01857), 2 copies
IGLC6 (Immunoglobulin lambda constant 6, UniProt P0CF74), 2 copies

Reactome: R-HSA-182629
Evidence: biological system reconstruction evidence based on inference from background scientific knowledge used in manual assertion (ECO:0005547)
References: PMID 20176268

Complex: IgG1 - Ig lambda 6 immunoglobulin complex, constant regions
Complex Portal accession: CPX-6934
Also called: IgG antibody complex

Membrane-bound or secreted glycoprotein produced by B lymphocytes. In the recognition phase of humoral immunity, the membrane-bound immunoglobulins serve as receptors which, upon binding of a specific antigen, trigger the clonal expansion and differentiation of B lymphocytes into immunoglobulin-secreting plasma cells. Secreted immunoglobulins (also known as antibodies) mediate the effector phase of humoral immunity, which results in the elimination of bound antigens. IgG occurs predominantly in secreted form and is responsible for longlasting humoral immunity.

Properties: Immunoglobulins consist of two heavy (H) and two light (L) chain subunits. All subunits both contain extracellular constant and variable domains; the variable domains are omitted from this entry as they are unique to each B cell. The antigen binding site is formed by three regions of sequence variability (the complementarity determining regions, or CDRs) of one heavy chain pairing with the three CDRs of its associated light chain. The variable domains are assembled by a process called V-(D)-J rearrangement and can then be subjected to somatic hypermutations which, after exposure to antigen and selection, allow affinity maturation for a particular antigen. Thus, each immunoglobulin has two antigen binding sites with remarkable affinity for a specific antigen.

Gene Ontology: plasma membrane (GO:0005886); adaptive immune response (GO:0002250); antigen binding (GO:0003823); immunoglobulin receptor binding (GO:0034987); IgG immunoglobulin complex (GO:0071735); B cell receptor signaling pathway (GO:0050853); extracellular space (GO:0005615)